L-threonine degradation via oxydo-reductase pathway in Anaeromyxobacter dehalogenans (strain ATCC BAA-258 / DSM 21875 / 2CP-1)

Class: Amino-acid degradation

Sub-pathway: glycine from L-threonine
Step 1 of 2: L-threonine 3-dehydrogenase, gene tdh (A2cp1_1862), UniProt B8J714, EC 1.1.1.103
  L-threonine + NAD(+) = (2S)-2-amino-3-oxobutanoate + NADH + H(+) [RHEA:13161]
  Cofactors: Zn(2+)
  Location: Cytoplasm
  Function: Catalyzes the NAD(+)-dependent oxidation of L-threonine to 2-amino-3-ketobutyrate.
  Evidence for the pathway: by sequence model
